Caption: Proposed biosynthetic pathway for compounds 129–132 [].
Paper: Unusual Secondary Metabolites from the Mangrove Ecosystems: Structures, Bioactivities, Chemical, and Bio-Syntheses. Meng-Jun Wu, et al. Mar Drugs. 2022 Aug;20(8):535. PMC9410182, S26
Pathway figure: Unusual Secondary Metabolites from the Mangrove Ecosystems: Structures, Bioactivities, Chemical, and Bio-Syntheses
